Organism: Homo sapiens
Type: enzyme
EC: 3.1.4.17
Location: Membrane; Multi-pass membrane protein (Potential)
General function: Involved in catalytic activity
Specific function: Cyclic nucleotide phosphodiesterase with a dual-specificity for the second messengers cAMP and cGMP, which are key regulators of many important physiological processes. May play a role in fat metabolism. Regulates cAMP binding of RAPGEF3. Through simultaneous binding to RAPGEF3 and PIK3R6 assembles a signaling complex in which the PI3K gamma complex is activated by RAPGEF3 and which is involved in angiogenesis.
Domains: PDEase_I (PF00233)

Reactions:
Nucleoside 3',5'-cyclic phosphate + Water = nucleoside 5'-phosphate (experimental data)
Cyclic AMP + Water = Adenosine monophosphate (experimental data; R00191)
Cyclic GMP + Water = Guanosine monophosphate (experimental data; R01234)

Pathways:
Insulin signaling pathway (map04910); Morphine addiction (map05032); Progesterone-mediated oocyte maturation (map04914); Purine metabolism (map00230)

Associated metabolites:
Adenosine monophosphate; Cyclic AMP; Cyclic GMP; Guanosine monophosphate; Water

Gene Ontology:
Biological process: negative regulation of cell adhesion mediated by integrin; glucose homeostasis; angiogenesis; negative regulation of angiogenesis; blood coagulation; endocrine pancreas development; insulin receptor signaling pathway; negative regulation of insulin secretion; cAMP catabolic process; negative regulation of cAMP-mediated signaling; negative regulation of lipid catabolic process
Cellular component: integral to membrane; cytosol; endoplasmic reticulum; membrane; Golgi apparatus; guanyl-nucleotide exchange factor complex
Function: hydrolase activity, acting on ester bonds; catalytic activity; hydrolase activity; phosphoric ester hydrolase activity; phosphoric diester hydrolase activity; cyclic-nucleotide phosphodiesterase activity; 3',5'-cyclic-nucleotide phosphodiesterase activity
Molecular function: metal ion binding; drug binding; cAMP binding; 3',5'-cyclic-AMP phosphodiesterase activity; cGMP-inhibited cyclic-nucleotide phosphodiesterase activity; protein kinase B binding
Process: biological regulation; regulation of biological process; regulation of cellular process; signal transduction

References:
PMID 15489334, PMID 18669648, PMID 18220336, PMID 8884271, PMID 8706823, PMID 8921398, PMID 16702214, PMID 15147193

Protein: cGMP-inhibited 3',5'-cyclic phosphodiesterase B (gene PDE3B, UniProt Q13370, HMDBP00578, locus 11p15.1); also called CGI-PDE B, CGIP1, CGIPDE1, Cyclic GMP-inhibited phosphodiesterase B